Ci/Gli processing signaling ( Hedgehog signaling pathway )
Source: INOH, through Pathway Commons. Organism: Homo sapiens.
Genes (17): BTRC, CDKN1A, CDKN1B, CDKN1C, CDKN2A, CDKN2B, CDKN2C, CDKN2D, CUL1, GLI1, GLI2, GLI3, GSK3B, PRKACA, PRKACB, PRKACG, SKP1
Pathway Commons derived these pairs by rule from the database's reactions. Any PMIDs belong to those reactions, and may not test the pair. Where INOH names a whole class, such as kinases, every member is listed, tested or not.

Binary relations derived from the pathway's reactions:
Each of BTRC, CUL1, SKP1 changes the state of GLI1 [PMID 16421275, 19081070]; GLI2 [PMID 16611981, 19081070]; GLI3 [PMID 16371461, 16705181, 17102630, 17303409, 19081070, 19147008].
GSK3B changes the state of GLI1 [PMID 19081070]; GLI3 [PMID 16371461, 16705181, 17102630, 17303409, 19081070, 19147008].
Each of CDKN1A, CDKN1B, CDKN1C, CDKN2A, CDKN2B, CDKN2C, CDKN2D controls phosphorylation of GLI1, GLI2 [PMID 19081070]; GLI3 [PMID 16371461, 17102630, 17303409, 19081070, 19147008].
GSK3B controls phosphorylation of GLI1 [PMID 19081070]; GLI2 [PMID 16611981, 19081070]; GLI3 [PMID 16371461, 16705181, 17102630, 17303409, 19081070, 19147008].
PRKACA controls phosphorylation of GLI1 [PMID 16293631, 16421275, 16705181, 17283082, 19056373, 19081070 and 2 more]; GLI2 [PMID 16611981, 17283082, 19056373, 19081070]; GLI3 [PMID 10693759, 16371461, 16611981, 16705181, 17102630, 17283082 and 8 more].
Each of PRKACB, PRKACG controls phosphorylation of GLI1 [PMID 16421275, 16705181, 17283082, 19056373, 19081070]; GLI2 [PMID 16611981, 17283082, 19056373, 19081070]; GLI3 [PMID 10693759, 16371461, 16611981, 16705181, 17102630, 17283082 and 4 more].
Found in complexes with one another: BTRC, CUL1, GLI1, SKP1 [PMID 9736735, 9990852, 10097128, 10230406, 10471509, 10644755 and 100 more].
Found in complexes with one another: BTRC, CUL1, GLI2, SKP1.
Found in complexes with one another: BTRC, CUL1, GLI3, SKP1.